L-proline biosynthesis in Yersinia pseudotuberculosis serotype IB (strain PB1/+)

Class: Amino-acid biosynthesis

Sub-pathway: L-glutamate 5-semialdehyde from L-glutamate
Step 1 of 2: Glutamate 5-kinase, gene proB (YPTS_0946), UniProt B2K6Q3, EC 2.7.2.11
  L-glutamate + ATP = L-glutamyl 5-phosphate + ADP [RHEA:14877]
  Location: Cytoplasm
  Evidence for the pathway: by sequence model
Step 2 of 2: Gamma-glutamyl phosphate reductase, gene proA (YPTS_0947), UniProt B2K6Q4, EC 1.2.1.41
  L-glutamate 5-semialdehyde + phosphate + NADP(+) = L-glutamyl 5-phosphate + NADPH + H(+) [RHEA:19541]
  Location: Cytoplasm
  Function: Catalyzes the NADPH-dependent reduction of L-glutamate 5-phosphate into L-glutamate 5-semialdehyde and phosphate. The product spontaneously undergoes cyclization to form 1-pyrroline-5-carboxylate.
  Evidence for the pathway: by sequence model
